Curated chemical-gene interactions, Comparative Toxicogenomics Database (part 5 of 8)
Organism: Homo sapiens

- the compound promotes the reaction [4-methyl-N1-(3-phenylpropyl)benzene-1,2-diamine inhibits the reaction [Tetradecanoylphorbol Acetate results in increased expression of MMP9 mRNA]] (PMID 20152819)
- the compound promotes the reaction [4-methyl-N1-(3-phenylpropyl)benzene-1,2-diamine inhibits the reaction [Tetradecanoylphorbol Acetate results in increased expression of MMP9 protein]] (PMID 20152819)
- the compound results in decreased secretion of and results in decreased activity of MMP9 protein (PMID 18495463)
- Glutathione inhibits the reaction [the compound inhibits the reaction [TNF protein results in increased expression of MMP9 protein]] (PMID 17640567)
- TNFSF10 protein promotes the reaction [the compound results in decreased expression of MMP9 protein] (PMID 18226269)
- the compound inhibits the reaction [malondialdehyde-low density lipoprotein, human results in increased expression of MSR1 mRNA] (PMID 23386263)
- the compound inhibits the reaction [Tetradecanoylphorbol Acetate results in increased expression of MSR1 mRNA] (PMID 23386263)
- the compound inhibits the reaction [tert-Butylhydroperoxide results in decreased expression of MSRA protein] (PMID 38272317)
- the compound inhibits the reaction [tert-Butylhydroperoxide results in decreased expression of MSRB2 protein] (PMID 38272317)
- the compound inhibits the reaction [RELA protein binds to MST1R promoter] (PMID 18593918)
- the compound inhibits the reaction [RELA protein results in increased expression of MST1R mRNA] (PMID 18593918)
- 4-phenylbutyric acid inhibits the reaction [the compound results in decreased phosphorylation of MTOR protein] (PMID 36640941)
- the compound analog inhibits the reaction [Oxygen deficiency results in increased phosphorylation of MTOR protein] (PMID 20554536)
- the compound inhibits the reaction [4,6-dimorpholino-N-(4-nitrophenyl)-1,3,5-triazin-2-amine results in increased phosphorylation of MTOR protein] (PMID 36640941)
- the compound inhibits the reaction [Tunicamycin results in increased expression of and results in increased phosphorylation of MTOR protein] (PMID 36640941)
- the compound promotes the reaction [Sirolimus results in decreased phosphorylation of MTOR protein] (PMID 36640941)
- the compound results in decreased expression of and results in decreased phosphorylation of MTOR protein (PMID 36640941)
- the compound inhibits the reaction [o,p'-DDT results in increased expression of MUC5AC mRNA] (PMID 34167450)
- [the compound co-treated with Doxorubicin] affects the expression of MYC mRNA (PMID 15911101)
- the compound inhibits the reaction [Paclitaxel results in increased expression of MYC protein] (PMID 16243823)
- the compound inhibits the reaction [TNF protein results in increased expression of MYC mRNA] (PMID 16219905)
- the compound inhibits the reaction [Oxygen deficiency results in increased expression of MYD88 mRNA] (PMID 23452621)
- [the compound co-treated with Doxorubicin] affects the expression of NAIP mRNA (PMID 15911101)
- [the compound co-treated with Oxygen deficiency] results in decreased expression of NAIP protein (PMID 23452621)
- the compound promotes the reaction [VDR protein binds to NCOA1 protein] (PMID 20153625)
- the compound inhibits the reaction [Copper binds to and results in decreased activity of NEIL1 protein] (PMID 20622253)
- the compound inhibits the reaction [Iron binds to and results in decreased activity of NEIL1 protein] (PMID 20622253)
- [the compound co-treated with Acetaminophen] results in increased expression of NFE2L2 mRNA (PMID 35243748)
- [the compound co-treated with Acetaminophen] results in increased expression of NFE2L2 protein (PMID 35243748)
- the compound inhibits the reaction [Cycloheximide inhibits the reaction [benzyloxycarbonylleucyl-leucyl-leucine aldehyde results in increased expression of NFE2L2 protein]] (PMID 34758851)
- the compound inhibits the reaction [Hydrogen Peroxide results in decreased expression of NFE2L2 mRNA] (PMID 31521693)
- the compound inhibits the reaction [tert-Butylhydroperoxide results in decreased expression of NFE2L2 mRNA] (PMID 38272317)
- the compound inhibits the reaction [tert-Butylhydroperoxide results in decreased expression of NFE2L2 protein] (PMID 38272317)
- the compound promotes the reaction [Furazolidone results in increased expression of NFE2L2 protein] (PMID 27996348)
- the compound promotes the reaction [quinocetone results in increased expression of NFE2L2 mRNA] (PMID 27375190)
- the compound promotes the reaction [sodium arsenite results in increased expression of NFE2L2 protein] (PMID 34758851)
- the compound results in increased expression of and affects the localization of NFE2L2 protein (PMID 23710286)
- NFE2L2 mutant form inhibits the reaction [the compound analog results in increased expression of NQO1 mRNA] (PMID 23954767)
- NFE2L2 mutant form inhibits the reaction [the compound analog results in increased expression of NQO1 protein] (PMID 23954767)
- NFE2L2 mutant form inhibits the reaction [the compound results in increased expression of NQO1 mRNA] (PMID 23954767)
- NFE2L2 mutant form inhibits the reaction [the compound results in increased expression of NQO1 protein] (PMID 23954767)
- NFE2L2 protein affects the reaction [the compound analog results in decreased susceptibility to Acrolein] (PMID 23954767)
- NFE2L2 protein affects the reaction [[the compound co-treated with sodium arsenite] promotes the reaction TFEB protein] (PMID 34758851)
- NFE2L2 protein affects the reaction [the compound promotes the reaction [sodium arsenite results in decreased expression of SOD2 protein]] (PMID 34758851)
- NFE2L2 protein affects the reaction [the compound promotes the reaction [sodium arsenite results in increased expression of SQSTM1 protein]] (PMID 34758851)
- NFE2L2 protein affects the reaction [the compound results in decreased susceptibility to Acrolein] (PMID 23954767)
- the compound inhibits the reaction [Oxygen deficiency affects the localization of NFKB1 protein] (PMID 23452621)
- the compound inhibits the reaction [Paclitaxel results in increased activity of NFKB1 protein] (PMID 16243823)
- the compound inhibits the reaction [TNF protein results in increased activity of NFKB1 protein] (PMID 15489888, 16219905)
- the compound inhibits the reaction [TNF protein results in increased activity of [NFKB1 protein binds to RELA protein]] (PMID 15489888, 17640567)
- the compound results in decreased activity of [NFKB1 protein binds to RELA protein] (PMID 16023083)
- Dithiothreitol inhibits the reaction [the compound inhibits the reaction [TNF protein results in increased activity of NFKB1 protein]] (PMID 16219905)
- Glutathione inhibits the reaction [the compound inhibits the reaction [TNF protein results in increased activity of NFKB1 protein]] (PMID 16219905)
- Glutathione inhibits the reaction [the compound inhibits the reaction [TNF protein results in increased activity of [NFKB1 protein binds to RELA protein]]] (PMID 17640567)
- the compound inhibits the reaction [Acetylmuramyl-Alanyl-Isoglutamine results in increased phosphorylation of NFKBIA protein] (PMID 18413660)
- the compound inhibits the reaction [bisphenol A results in increased expression of NFKBIA protein modified form] (PMID 29793316)
- the compound inhibits the reaction [Hydrogen Peroxide results in decreased expression of NFKBIA mRNA] (PMID 31521693)
- the compound inhibits the reaction [NFKBIA protein results in increased degradation of RELA protein] (PMID 17927689)
- the compound inhibits the reaction [Oxygen deficiency results in increased expression of NFKBIA mRNA] (PMID 23452621)
- the compound inhibits the reaction [Oxygen deficiency results in increased phosphorylation of NFKBIA protein] (PMID 23452621)
- the compound inhibits the reaction [Paclitaxel results in increased phosphorylation of and results in increased degradation of NFKBIA protein] (PMID 16243823)
- the compound inhibits the reaction [Sodium Fluoride results in increased degradation of NFKBIA protein] (PMID 25540590)
- the compound inhibits the reaction [Tetradecanoylphorbol Acetate results in increased degradation of NFKBIA protein] (PMID 25540590)
- the compound inhibits the reaction [TNF protein results in increased degradation of NFKBIA protein] (PMID 15489888, 16219905, 16819191)
- the compound inhibits the reaction [TNF protein results in increased phosphorylation of NFKBIA protein] (PMID 16219905)
- the compound inhibits the reaction [Oxygen deficiency results in increased expression of NLRP12 mRNA] (PMID 23452621)
- the compound inhibits the reaction [Oxygen deficiency results in increased expression of NOD1 mRNA] (PMID 23452621)
- the compound inhibits the reaction [Acetylmuramyl-Alanyl-Isoglutamine promotes the reaction [NOD2 protein binds to NOD2 protein]] (PMID 18413660)
- the compound inhibits the reaction [lauric acid promotes the reaction [NOD2 protein binds to NOD2 protein]] (PMID 18413660)
- the compound inhibits the reaction [tert-Butylhydroperoxide results in decreased expression of NONO mRNA] (PMID 38272317)
- the compound inhibits the reaction [tert-Butylhydroperoxide results in decreased expression of NONO protein] (PMID 38272317)
- the compound inhibits the reaction [Paraquat results in increased expression of NOS2 mRNA] (PMID 19526292)
- the compound inhibits the reaction [quinocetone results in increased activity of NOS2 protein] (PMID 27375190)
- the compound inhibits the reaction [quinocetone results in increased expression of NOS2 mRNA] (PMID 27375190)
- the compound inhibits the reaction [TNF protein results in increased expression of NOS2 protein] (PMID 17640567)
- Glutathione inhibits the reaction [the compound inhibits the reaction [TNF protein results in increased expression of NOS2 protein]] (PMID 17640567)
- the compound inhibits the reaction [Oxygen deficiency results in increased expression of NOS3 protein] (PMID 23452621)
- the compound inhibits the reaction [Oxygen deficiency results in increased expression of NOS3 protein modified form] (PMID 23452621)
- [the compound co-treated with Isoflavones] results in decreased expression of NOTCH1 protein (PMID 18640131)
- the compound inhibits the reaction [Hydrogen Peroxide results in decreased expression of NQO1 mRNA] (PMID 31521693)
- the compound inhibits the reaction [tert-Butylhydroperoxide results in decreased expression of NQO1 mRNA] (PMID 38272317)
- the compound inhibits the reaction [tert-Butylhydroperoxide results in decreased expression of NQO1 protein] (PMID 38272317)
- the compound inhibits the reaction [Dexamethasone results in increased phosphorylation of NR3C1 protein] (PMID 18483179)
- the compound inhibits the reaction [Arsenic results in increased expression of OGG1 mRNA] (PMID 21332098)
- the compound inhibits the reaction [Arsenic results in increased expression of OGG1 protein] (PMID 21332098)
- the compound inhibits the reaction [Tetradecanoylphorbol Acetate results in increased expression of OLR1 mRNA] (PMID 23386263)
- Arsenic Trioxide promotes the reaction [the compound results in increased expression of PARP1 protein modified form] (PMID 27430728)
- [the compound co-treated with Bortezomib] results in increased cleavage of PARP1 protein (PMID 19372569)
- [the compound co-treated with Thalidomide] results in increased cleavage of PARP1 protein (PMID 19372569)
- the compound inhibits the reaction [Arsenic results in decreased expression of PARP1 mRNA] (PMID 21332098)
- the compound inhibits the reaction [Arsenic results in decreased expression of PARP1 protein] (PMID 21332098)
- the compound inhibits the reaction [Benzo(a)pyrene results in increased expression of PARP1 protein] (PMID 24664296)
- the compound inhibits the reaction [Docetaxel results in increased cleavage of PARP1 protein] (PMID 14724571)
- the compound inhibits the reaction [sodium arsenite results in increased cleavage of PARP1 protein] (PMID 23710286)
- the compound promotes the reaction [Arsenic Trioxide results in increased expression of PARP1 protein modified form] (PMID 27430728)
- the compound promotes the reaction [arsenite results in increased expression of PARP1 protein] (PMID 18392098)
- the compound results in increased cleavage of and results in increased activity of PARP1 protein (PMID 16173963)
- the compound inhibits the reaction [bisphenol A results in increased expression of PCNA protein] (PMID 23222814, 24831732)
- [Dihydrotestosterone co-treated with the compound co-treated with Quercetin] results in increased expression of PCNA protein (PMID 27132804)
- Acetylcysteine inhibits the reaction [the compound results in increased phosphorylation of PDK1 protein] (PMID 17171638)
- Buthionine Sulfoximine promotes the reaction [the compound results in increased phosphorylation of PDK1 protein] (PMID 17171638)
- Glutathione inhibits the reaction [the compound results in increased phosphorylation of PDK1 protein] (PMID 17171638)
- the compound inhibits the reaction [Particulate Matter results in increased expression of PECAM1 protein] (PMID 29244817)
- the compound inhibits the reaction [titanium dioxide results in increased expression of PECAM1 protein] (PMID 29244817)
- the compound inhibits the reaction [4,6-dimorpholino-N-(4-nitrophenyl)-1,3,5-triazin-2-amine results in increased phosphorylation of PKM protein] (PMID 36640941)
- the compound inhibits the reaction [Sirolimus results in increased expression of PKM protein] (PMID 36640941)
- TNFSF10 protein promotes the reaction [the compound results in decreased expression of PLAU protein] (PMID 18226269)
- the compound inhibits the reaction [Arsenic results in decreased expression of POLB mRNA] (PMID 21332098)
- the compound inhibits the reaction [Arsenic results in decreased expression of POLB protein] (PMID 21332098)
- WWTR1 protein inhibits the reaction [the compound results in decreased expression of POU5F1 mRNA] (PMID 33539684)
- WWTR1 protein inhibits the reaction [the compound results in decreased expression of POU5F1 protein] (PMID 33539684)
- the compound inhibits the reaction [Hydrogen Peroxide results in decreased expression of PPP2CA mRNA] (PMID 31521693)
- the compound inhibits the reaction [Hydrogen Peroxide results in decreased expression of PPP5C mRNA] (PMID 31521693)
- the compound inhibits the reaction [Hypochlorous Acid results in decreased activity of PRDX5 protein] (PMID 36924976)
- 2-(4-morpholinyl)-8-phenyl-4H-1-benzopyran-4-one inhibits the reaction [the compound results in increased phosphorylation of PRKCD protein] (PMID 17171638)
- Acetylcysteine inhibits the reaction [the compound results in increased phosphorylation of PRKCD protein] (PMID 17171638)
- Buthionine Sulfoximine promotes the reaction [the compound results in increased phosphorylation of PRKCD protein] (PMID 17171638)
- Glutathione inhibits the reaction [the compound results in increased phosphorylation of PRKCD protein] (PMID 17171638)
- rottlerin inhibits the reaction [the compound results in increased phosphorylation of PRKCD protein] (PMID 17171638)
- Staurosporine inhibits the reaction [the compound results in increased phosphorylation of PRKCD protein] (PMID 17171638)
- Wortmannin inhibits the reaction [the compound results in increased phosphorylation of PRKCD protein] (PMID 17171638)
- PRKCE protein results in decreased susceptibility to the compound (PMID 14742295)
- the compound inhibits the reaction [Arsenic results in decreased expression of PRKDC mRNA] (PMID 21332098)
- the compound inhibits the reaction [Arsenic results in decreased expression of PRKDC protein] (PMID 21332098)
- WWTR1 protein inhibits the reaction [the compound results in decreased expression of PROM1 mRNA] (PMID 33539684)
- WWTR1 protein inhibits the reaction [the compound results in decreased expression of PROM1 protein] (PMID 33539684)
- the compound inhibits the reaction [bisphenol A results in increased expression of PTEN protein] (PMID 24831732)
- the compound inhibits the reaction [Nicotine results in increased expression of PTGS2 protein] (PMID 20727180)
- the compound inhibits the reaction [Paclitaxel results in increased expression of PTGS2 mRNA] (PMID 16243823)
- the compound inhibits the reaction [Paclitaxel results in increased expression of PTGS2 protein] (PMID 16243823)
- the compound inhibits the reaction [TNF protein results in increased expression of PTGS2 mRNA] (PMID 16219905)
- the compound inhibits the reaction [TNF protein results in increased expression of PTGS2 protein] (PMID 15489888, 17291458, 17640567)
- the compound inhibits the reaction [TNFSF11 protein results in increased expression of PTGS2 protein] (PMID 15129424)
- the compound inhibits the reaction [Tobacco Smoke Pollution results in increased expression of PTGS2 protein] (PMID 17363495)
- the compound inhibits the reaction [VEGFA protein results in increased expression of PTGS2 mRNA] (PMID 18596194)
- the compound inhibits the reaction [VEGFA protein results in increased expression of PTGS2 protein] (PMID 18596194)
- the compound promotes the reaction [Fluorouracil results in decreased phosphorylation of and results in decreased activity of PTGS2 protein] (PMID 17918158)
- the compound promotes the reaction [Folfox protocol results in decreased phosphorylation of and results in decreased activity of PTGS2 protein] (PMID 17918158)
- the compound results in decreased phosphorylation of and results in decreased activity of PTGS2 protein (PMID 17918158)
- [Fluorouracil co-treated with the compound] results in decreased expression of PTGS2 protein (PMID 16340194)
- Glutathione inhibits the reaction [the compound inhibits the reaction [TNF protein results in increased expression of PTGS2 protein]] (PMID 17640567)
- TNFSF10 protein promotes the reaction [the compound results in decreased expression of PTGS2 protein] (PMID 18226269)
- acetylleucyl-leucyl-norleucinal inhibits the reaction [the compound inhibits the reaction [Mitomycin results in increased expression of RAD51 protein]] (PMID 21810436)
- acetylleucyl-leucyl-norleucinal inhibits the reaction [[Mitomycin co-treated with the compound] results in decreased expression of RAD51 mRNA] (PMID 21810436)
- benzyloxycarbonylleucyl-leucyl-leucine aldehyde inhibits the reaction [the compound inhibits the reaction [Mitomycin results in increased expression of RAD51 protein]] (PMID 21810436)
- benzyloxycarbonylleucyl-leucyl-leucine aldehyde inhibits the reaction [[Mitomycin co-treated with the compound] results in decreased expression of RAD51 mRNA] (PMID 21810436)
- the compound inhibits the reaction [Mitomycin results in increased expression of RAD51 protein] (PMID 21810436)
- [Mitomycin co-treated with the compound] results in decreased expression of RAD51 mRNA (PMID 21810436)
- RAD51 results in decreased susceptibility to [the compound co-treated with Mitomycin] (PMID 21810436)
- U 0126 promotes the reaction [the compound inhibits the reaction [Mitomycin results in increased expression of RAD51 protein]] (PMID 21810436)
- U 0126 promotes the reaction [[Mitomycin co-treated with the compound] results in decreased expression of RAD51 mRNA] (PMID 21810436)
- the compound inhibits the reaction [TGFB1 protein results in increased expression of RARA mRNA] (PMID 8940178)
- the compound inhibits the reaction [bisphenol A results in increased phosphorylation of RB1 protein] (PMID 23222814)
- the compound inhibits the reaction [Hydrogen Peroxide results in increased expression of REL mRNA] (PMID 31521693)
- the compound inhibits the reaction [Oxygen deficiency results in increased expression of REL mRNA] (PMID 23452621)
- the compound promotes the reaction [Hydrogen Peroxide results in increased expression of REL protein] (PMID 31521693)
- [the compound co-treated with Isoflavones] results in decreased activity of RELA protein (PMID 18640131)
- the compound inhibits the reaction [Acetylmuramyl-Alanyl-Isoglutamine results in increased activity of RELA protein] (PMID 18413660)
- the compound inhibits the reaction [Acetylmuramyl-Alanyl-Isoglutamine results in increased phosphorylation of and affects the localization of RELA protein] (PMID 18413660)
- the compound inhibits the reaction [Acids results in increased activity of RELA protein] (PMID 19074641)
- the compound inhibits the reaction [Acrylamide results in increased expression of RELA protein] (PMID 24508477)
- the compound inhibits the reaction [bisphenol A results in increased expression of RELA protein modified form] (PMID 29793316)
- the compound inhibits the reaction [Doxorubicin results in increased expression of RELA] (PMID 15911101)
- the compound inhibits the reaction [Formaldehyde results in increased expression of RELA protein] (PMID 23059809)
- the compound inhibits the reaction [Glucose results in increased activity of RELA protein] (PMID 12388107)
- the compound inhibits the reaction [lauric acid results in increased activity of RELA protein] (PMID 18413660)
- the compound inhibits the reaction [Oxygen deficiency affects the localization of RELA protein] (PMID 23452621)
- the compound inhibits the reaction [Oxygen deficiency results in increased expression of RELA mRNA] (PMID 23452621)
- the compound inhibits the reaction [Paclitaxel results in increased activity of RELA protein] (PMID 16243823)
- the compound inhibits the reaction [quinocetone results in increased expression of RELA mRNA] (PMID 27375190)
- the compound inhibits the reaction [Sodium Fluoride results in increased phosphorylation of and affects the localization of RELA protein] (PMID 25540590)
- the compound inhibits the reaction [Tetradecanoylphorbol Acetate results in increased phosphorylation of and affects the localization of RELA protein] (PMID 25540590)
- the compound inhibits the reaction [TNF protein affects the localization of RELA protein] (PMID 16219905, 17666914, 17927689)
- the compound inhibits the reaction [TNF protein results in increased acetylation of RELA protein] (PMID 16219905)
- the compound inhibits the reaction [TNF protein results in increased activity of RELA protein] (PMID 15489888, 16219905)
- the compound inhibits the reaction [TNF protein results in increased localization of and results in increased activity of RELA protein] (PMID 17273796)
- the compound inhibits the reaction [TNF protein results in increased localization of RELA protein] (PMID 16819191)
- the compound inhibits the reaction [TNF protein results in increased phosphorylation of RELA protein] (PMID 16219905)
- the compound results in decreased expression of and results in decreased activity of RELA protein (PMID 18593918)
- the compound results in decreased phosphorylation of and affects the localization of RELA protein (PMID 16023083)
- Dithiothreitol inhibits the reaction [the compound inhibits the reaction [TNF protein results in increased activity of RELA protein]] (PMID 16219905)
- Glutathione inhibits the reaction [the compound inhibits the reaction [TNF protein results in increased activity of RELA protein]] (PMID 16219905)
- TNFSF10 protein promotes the reaction [the compound results in decreased activity of RELA protein] (PMID 18226269)
- zinc protoporphyrin inhibits the reaction [the compound inhibits the reaction [quinocetone results in increased expression of RELA mRNA]] (PMID 27375190)
- the compound inhibits the reaction [Oxygen deficiency results in increased expression of RELB mRNA] (PMID 23452621)
- the compound inhibits the reaction [Oxygen deficiency results in increased expression of RIPK1 mRNA] (PMID 23452621)
- calyculin A inhibits the reaction [the compound results in decreased phosphorylation of RPS6 protein] (PMID 18790744)
- the compound inhibits the reaction [bisphenol A results in increased phosphorylation of and results in increased expression of RPS6 protein] (PMID 23222814)
- the compound results in decreased phosphorylation of and results in decreased expression of RPS6 protein (PMID 23222814)
- the compound analog inhibits the reaction [Oxygen deficiency results in increased phosphorylation of RPS6KB1 protein] (PMID 20554536)
- the compound inhibits the reaction [RTKN protein results in decreased susceptibility to Butyrates] (PMID 15480428)
- the compound inhibits the reaction [RTKN protein results in decreased susceptibility to Fluorouracil] (PMID 15480428)
- the compound inhibits the reaction [RTKN protein results in decreased susceptibility to Paclitaxel] (PMID 15480428)
- the compound promotes the reaction [VDR protein binds to RXRA protein] (PMID 20153625)
- the compound inhibits the reaction [Particulate Matter results in increased expression of SELE protein] (PMID 29244817)
- the compound inhibits the reaction [titanium dioxide results in increased expression of SELE protein] (PMID 29244817)
- the compound inhibits the reaction [Oxygen deficiency results in increased expression of SELL mRNA] (PMID 23452621)
- the compound inhibits the reaction [Particulate Matter results in increased expression of SELP protein] (PMID 29244817)
- the compound inhibits the reaction [titanium dioxide results in increased expression of SELP protein] (PMID 29244817)
- [the compound results in increased expression of SERPINB5] which results in increased expression of TP53 protein (PMID 19944674)
- the compound inhibits the reaction [[GYY 4137 results in increased abundance of Hydrogen Sulfide] inhibits the reaction [Hydrogen Peroxide results in decreased expression of SIRT3 mRNA]] (PMID 26422756)
- the compound inhibits the reaction [malondialdehyde-low density lipoprotein, human results in decreased expression of SIRT6 mRNA] (PMID 33952798)
- the compound inhibits the reaction [malondialdehyde-low density lipoprotein, human results in decreased expression of SIRT6 protein] (PMID 33952798)
- SIRT6 protein promotes the reaction [the compound inhibits the reaction [malondialdehyde-low density lipoprotein, human results in increased expression of TNF protein]] (PMID 33952798)
- the compound inhibits the reaction [4,6-dimorpholino-N-(4-nitrophenyl)-1,3,5-triazin-2-amine results in increased phosphorylation of SLC2A1 protein] (PMID 36640941)
- the compound inhibits the reaction [1-Methyl-4-phenylpyridinium results in decreased expression of SLC6A3 protein] (PMID 30463061)
- the compound inhibits the reaction [Firemaster BP-6 results in decreased expression of SLC7A11 protein] (PMID 39934342)
- the compound affects the splicing of and results in increased expression of SMN2 mRNA alternative form (PMID 17962980)
- the compound inhibits the reaction [Tetradecanoylphorbol Acetate results in increased expression of SNAI1 protein] (PMID 25656647)
- the compound inhibits the reaction [Trichloroethylene results in increased expression of SNAI1 protein] (PMID 34233590)
- the compound inhibits the reaction [Hydrogen Peroxide results in decreased expression of SOD1 mRNA] (PMID 31521693)

Compound: Curcumin (MeSH D003474)
